Organism: Lactobacillus reuteri JCM 1112
Source: RegPrecise 3
Regulator type: RNA regulatory element
Size: 1 genes in 1 operons
Method: comparative genomics reconstruction; positions are relative to the first gene's start codon

Regulated operons:
- alaS. Element: AATATGACACGTCTG... at -233 (score 43.1). Genes: alaS (LAR_0519): Alanyl-tRNA synthetase (EC 6.1.1.7).

Regulon: T-box(Ala) regulon
Biological process: Amino acid metabolism
Effector: Ala-tRNA
Regulator family: RF00230
Regulog: T-box(Ala) - Lactobacillaceae
